Polypeptide chain elongation in Xenopus laevis (African clawed frog)

Class: Protein biosynthesis

Member: Elongation factor G, mitochondrial, gene gfm1, UniProt A5PKR8, EC 3.6.5.-
  GTP + H2O => GDP + phosphate + H(+) [RHEA:19669]
  Location: Mitochondrion
  Function: Mitochondrial GTPase that catalyzes the GTP-dependent ribosomal translocation step during translation elongation. During this step, the ribosome changes from the pre-translocational (PRE) to the post-translocational (POST) state as the newly formed A-site-bound peptidyl-tRNA and P-site-bound deacylated tRNA move to the P and E sites, respectively. Catalyzes the coordinated movement of the two tRNA molecules, the mRNA and conformational changes in the ribosome. Does not mediate the disassembly of ribosomes from messenger RNA at the termination of mitochondrial protein biosynthesis.
  Evidence for the pathway: by sequence model
Member: Elongation factor Ts, mitochondrial, gene tsfm, UniProt A1L2P7
  Location: Mitochondrion matrix
  Function: Associates with the EF-Tu.GDP complex and induces the exchange of GDP to GTP. It remains bound to the aminoacyl-tRNA.EF-Tu.GTP complex up to the GTP hydrolysis stage on the ribosome. Participates in mitochondrial translation (By similarity).
  Evidence for the pathway: by similarity
